Biosynthesis of Basiliskamide A, Basiliskamide B in Brevibacillus laterosporus PE36

Organism: Brevibacillus laterosporus PE36 (NCBI taxon 1399144)
Biosynthetic class: PKS
Locus: AXBT01000013.1, positions 84598-132409
Annotation: completeness unknown, quality questionable.

Compounds
- Basiliskamide A: C23H31NO4, 385.2253 Da; SMILES CC[C@@H](C)[C@@H]([C@H](C)[C@@H](C/C=C/C=C\C(=O)N)O)OC(=O)/C=C/C1=CC=CC=C1; structure evidence: NMR [doi:10.1021/ol048574m]; database ids npatlas:NPA07306, npatlas:NPA007306
- Basiliskamide B: C23H31NO4, 385.2253 Da; SMILES CC[C@@H](C)[C@H](O)[C@H](C)[C@@H](C\C=C\C=C/C(N)=O)OC(=O)\C=C\C1=CC=CC=C1; structure evidence: NMR [doi:10.1021/ol048574m]; database ids npatlas:NPA018193

Genes, in cluster order
- P615_14805 (ERM18782.1; 443 aa, - strand): hypothetical protein. predicted role: biosynthetic, additional; domain order Aminotran_1_2
- P615_14810 (ERM18783.1; 311 aa, + strand): hypothetical protein. predicted role: transport
- P615_14815 (ERM18784.1; 47 aa, - strand): hypothetical protein
- P615_14820 (ERM18785.1; 390 aa, + strand): teicoplanin resistance protein VanZ
- P615_14825 (ERM18786.1; 262 aa, + strand): hypothetical protein
- P615_14830 (ERM18787.1; 325 aa, + strand): hypothetical protein
- P615_14835 (ERM18788.1; 429 aa, - strand): NAD(P)-binding protein
- P615_14840 (ERM18789.1; 121 aa, - strand): PTS glucose transporter subunit IIABC
- srlE (P615_14845, ERM18790.1; 352 aa, - strand): PTS sorbitol transporter subunit IIB
- srlA (P615_14850, ERM18791.1; 177 aa, - strand): PTS sorbitol transporter subunit IIC
- P615_14855 (ERM18792.1; 156 aa, - strand): glucitol operon activator family protein
- P615_14860 (ERM18793.1; 121 aa, - strand): hypothetical protein
- P615_14865 (ERM18794.1; 550 aa, - strand): histidine ammonia-lyase
- P615_14870 (ERM18795.1; 456 aa, - strand): surfactin synthase subunit 1. predicted role: biosynthetic, additional; domain order Condensation_LCL
- P615_14875 (ERM18796.1; 1270 aa, - strand): polyketide synthase. predicted role: biosynthetic, additional; domain order PKS_DH2 - ACP - ACP - PKS_KR
- P615_14880 (ERM18797.1; 3445 aa, - strand): polyketide synthase. predicted role: biosynthetic; domain order cMT - ACP_beta - PKS_KS(Trans-AT-KS) - Trans-AT_docking - PKS_KR - PP-binding - PKS_KS(Trans-AT-KS) - Trans-AT_docking - PKS_KR - PP-binding - PKS_KS(Trans-AT-KS)
- P615_14885 (ERM18798.1; 1999 aa, - strand): polyketide synthase. predicted role: biosynthetic; domain order cMT - ACP_beta - PKS_ER - PKS_KS(Trans-AT-KS) - Trans-AT_docking - PKS_KR
- P615_14890 (ERM18799.1; 2239 aa, - strand): polyketide synthase. predicted role: biosynthetic; domain order GNAT - ACP - PKS_KS(Trans-AT-KS) - Trans-AT_docking - PKS_DH2 - PKS_KR
- P615_14895 (ERM18800.1; 1097 aa, - strand): malonyl CoA-acyl carrier protein transacylase. predicted role: biosynthetic; domain order PKS_AT - PKS_AT
- P615_14900 (ERM18801.1; 624 aa, - strand): asparagine synthase. predicted role: biosynthetic, additional; domains GATase_7, Asn_synthase
- P615_14905 (ERM18802.1; 91 aa, - strand): hypothetical protein. predicted role: biosynthetic, additional; domain order PP-binding
- P615_14910 (ERM18803.1; 500 aa, - strand): long-chain fatty acid--CoA ligase. predicted role: biosynthetic, additional; domain order AMP-binding

References: PMID 24595070, doi:10.1021/ol048574m